# GPCR;TAS2R
Organism: Homo sapiens
Source: Surfaceome, subclasses

Members (15):
TAS2R1, TAS2R10, TAS2R14, TAS2R16, TAS2R19, TAS2R20, TAS2R3, TAS2R30, TAS2R38, TAS2R39, TAS2R4, TAS2R46, TAS2R7, TAS2R8, TAS2R9